Pathway: 2-deoxy-D-ribose 1-phosphate degradation
Organism: Streptococcus agalactiae serotype V (strain ATCC BAA-611 / 2603 V/R)

Class: Carbohydrate degradation

Sub-pathway: D-glyceraldehyde 3-phosphate and acetaldehyde from 2-deoxy-alpha-D-ribose 1-phosphate
Step 1 of 2: Phosphopentomutase, gene deoB1 (SAG1182), UniProt Q8CMH6, EC 5.4.2.7
  2-deoxy-alpha-D-ribose 1-phosphate = 2-deoxy-D-ribose 5-phosphate [RHEA:27658]
  alpha-D-ribose 1-phosphate = D-ribose 5-phosphate [RHEA:18793]
  Cofactors: Mn(2+)
  Location: Cytoplasm
  Function: Isomerase that catalyzes the conversion of deoxy-ribose 1-phosphate (dRib-1-P) and ribose 1-phosphate (Rib-1-P) to deoxy-ribose 5-phosphate (dRib-5-P) and ribose 5-phosphate (Rib-5-P), respectively.
  Evidence for the pathway: by sequence model
Step 2 of 2: Deoxyribose-phosphate aldolase, gene deoC (SAG2070), UniProt Q8DWZ0, EC 4.1.2.4
  2-deoxy-D-ribose 5-phosphate = D-glyceraldehyde 3-phosphate + acetaldehyde [RHEA:12821]
  Location: Cytoplasm
  Evidence for the pathway: by sequence model
